Organism: Mus musculus

Receptors in cell-cell communication lists:
Bcr (Breakpoint cluster region protein): listed by Ding 2016
Cdc42bpg (Serine/threonine-protein kinase MRCK gamma): listed by Ding 2016
Dhdds (Dehydrodolichyl diphosphate synthase complex subunit Dhdds): listed by Ding 2016
Dmpk (Myotonin-protein kinase): listed by Ding 2016
Lats1 (Serine/threonine-protein kinase LATS1): listed by Ding 2016
Map3k10 (Mitogen-activated protein kinase kinase kinase 10): listed by Ding 2016
Nos2 (Nitric oxide synthase, inducible): listed by Ding 2016
Pak2 (Serine/threonine-protein kinase PAK 2): listed by Ding 2016
Pak3 (Serine/threonine-protein kinase PAK 3): listed by Ding 2016
Pkn1 (Serine/threonine-protein kinase N1): listed by Ding 2016
Plcb2 (1-phosphatidylinositol 4,5-bisphosphate phosphodiesterase beta-2): listed by Ding 2016
Ptk2 (Focal adhesion kinase 1): listed by Ding 2016
Synj2 (Polyphosphatidylinositol phosphatase SYNJ2): listed by Ding 2016
Trio (Triple functional domain protein): listed by Ding 2016

Ligand: Rac1
Protein name: Ras-related C3 botulinum toxin substrate 1